GALNT7: pathway-derived functional interactions
Reactome functional interaction network. Organism: Homo sapiens.

GALNT7 acts on [catalysis] MUC1, MUC12, MUC13, MUC15, MUC16, MUC17, MUC19, MUC2, MUC20, MUC21, MUC3A, MUC3B, MUC4, MUC5AC, MUC5B, MUC6, MUC7, MUCL1.